L-arginine biosynthesis in Methylorubrum extorquens (strain PA1) (Methylobacterium extorquens)

Class: Amino-acid biosynthesis

Sub-pathway: L-arginine from L-ornithine and carbamoyl phosphate
Step 3 of 3: Argininosuccinate lyase, gene argH (Mext_3289), UniProt A9W714, EC 4.3.2.1
  2-(N(omega)-L-arginino)succinate = fumarate + L-arginine [RHEA:24020]
  Location: Cytoplasm
  Evidence for the pathway: by sequence model
